Pathway figure: DMAMCL-mediated cell death in human glioma cells.Abbreviations: DMAMCL, dimethylaminomicheliolide; ROS, reactive oxygen species
Paper: ROS generation and autophagosome accumulation contribute to the DMAMCL-induced inhibition of glioma cell proliferation by regulating the ROS/MAPK signaling pathway and suppressing the Akt/mTOR signaling pathway. Yanjun Wang, et al. Onco Targets Ther. 2019;12:1867-1880. PMC6413739, F8

Caption: Proposed mechanism of DMAMCL-mediated cell death in human glioma cells.Abbreviations: DMAMCL, dimethylaminomicheliolide; ROS, reactive oxygen species.
